CDP ethanolamine
Homo sapiens, Comparative Toxicogenomics Database, MeSH C006933

Effects on cell and tissue processes:
- [sodium arsenite affects cytosine metabolic process] which results in decreased abundance of CDP ethanolamine, in Hep G2 Cells (PMID 38734222)
- [Zoledronic Acid affects regulation of cellular metabolic process] which results in decreased abundance of CDP ethanolamine, in Kidney Tubules, Proximal, Epithelial Cells, Cell Line (PMID 28871336)
